An enzyme

[Reaction]
  glutaredoxin + ROOH = glutaredoxin disulfide + H2O + ROH

[Reactions in KEGG]
  Glutaredoxin + ROOH <=> Glutaredoxin disulfide + H2O + ROH (R12571)

[Substrates]
  glutaredoxin; ROOH

[Products]
  glutaredoxin disulfide; H2O; ROH

This enzyme is glutaredoxin-dependent peroxiredoxin.
EC 1.11.1.25
Class: Oxidoreductases > Acting on a peroxide as acceptor > Peroxidases
Systematic name: glutaredoxin:hydroperoxide oxidoreductase
Also called: PRXIIB (gene name)

[Comment]
  Peroxiredoxins (Prxs) are a ubiquitous family of antioxidant proteins. They can be divided into three classes: typical 2-Cys, atypical 2-Cys and 1-Cys peroxiredoxins [2]. The peroxidase reaction comprises two steps centred around a redox-active cysteine called the peroxidatic cysteine. All three peroxiredoxin classes have the first step in common, in which the peroxidatic cysteine attacks the peroxide substrate and is oxidized to S-hydroxycysteine (a sulfenic acid) (see {single/111115a::mechanism}). The second step of the peroxidase reaction, the regeneration of cysteine from S-hydroxycysteine, distinguishes the three peroxiredoxin classes. For typical 2-Cys Prxs, in the second step, the peroxidatic S-hydroxycysteine from one subunit is attacked by the 'resolving' cysteine located in the C-terminus of the second subunit, to form an intersubunit disulfide bond, which is then reduced by one of several cell-specific thiol-containing reductants completing the catalytic cycle. In the atypical 2-Cys Prxs, both the peroxidatic cysteine and its resolving cysteine are in the same polypeptide, so their reaction forms an intrachain disulfide bond. To recycle the disulfide, known atypical 2-Cys Prxs appear to use thioredoxin as an electron donor. The 1-Cys Prxs conserve only the peroxidatic cysteine, so its regeneration involves direct interaction with a reductant molecule. Glutaredoxin-dependent peroxiredoxins have been reported from bacteria, fungi, plants, and animals. These enzymes are often able to use an alternative reductant such as thioredoxin or glutathione.

[Orthologs]
  glutaredoxin-dependent peroxiredoxin (K24129)
  glutaredoxin-dependent peroxiredoxin (K24130)
  glutaredoxin/glutathione-dependent peroxiredoxin (PRX1, K24137): budding yeast PRX1
  peroxiredoxin 3 (PRDX3, K20011): human PRDX3
  glutaredoxin-dependent peroxiredoxin (PRXII, K24140): Arabidopsis AT1G60740, TPX2, TPX1, AT1G65990
  glutaredoxin/glutathione-dependent peroxiredoxin (prx3, K24138)

[History]
  EC 1.11.1.25 created 1983 as EC 1.11.1.15, part transferred 2020 to EC 1.11.1.25

[References]
  Rouhier N et al. Glutaredoxin-dependent peroxiredoxin from poplar: protein-protein interaction and catalytic mechanism. J Biol Chem 277:13609-14 (2002) PMID:11832487
  Wood ZA et al. Structure, mechanism and regulation of peroxiredoxins. Trends Biochem Sci 28:32-40 (2003) PMID:12517450
  Pedrajas JR et al. Glutaredoxin participates in the reduction of peroxides by the mitochondrial 1-CYS peroxiredoxin in Saccharomyces cerevisiae. Antioxid Redox Signal 13:249-58 (2010) PMID:20059400
  Hanschmann EM et al. Both thioredoxin 2 and glutaredoxin 2 contribute to the reduction of the mitochondrial 2-Cys peroxiredoxin Prx3. J Biol Chem 285:40699-705 (2010) PMID:20929858
  Lim JG et al. Characterization of the Vibrio vulnificus 1-Cys peroxiredoxin Prx3 and regulation of its expression by the Fe-S cluster regulator IscR in response to oxidative stress and iron starvation. J Biol Chem 289:36263-74 (2014) PMID:25398878
  Couturier J et al. In the absence of thioredoxins, what are the reductants for peroxiredoxins in Thermotoga maritima? Antioxid Redox Signal 18:1613-22 (2013) PMID:22866991
